Equation: precorrin-2 + NAD(+) = sirohydrochlorin + NADH + 2 H(+)
Left side:
- precorrin-2 [precorrin-2(7−)]: CHEBI:58827; formula C42H41N4O16, charge -7; SMILES C[C@@]1(CC(=O)[O-])/C2=C/c3[nH]c(c(CCC(=O)[O-])c3CC(=O)[O-])Cc3[nH]c(c(CC(=O)[O-])c3CCC(=O)[O-])/C=C3\[NH2+]/C(=C\C(=N2)[C@H]1CCC(=O)[O-])[C@@](C)(CC(=O)[O-])[C@@H]3CCC(=O)[O-]
- NAD(+) [NAD(1−)]: CHEBI:57540; formula C21H26N7O14P2, charge -1; SMILES NC(=O)c1ccc[n+]([C@@H]2O[C@H](COP(=O)([O-])OP(=O)([O-])OC[C@H]3O[C@@H](n4cnc5c(N)ncnc54)[C@H](O)[C@@H]3O)[C@@H](O)[C@H]2O)c1
Right side:
- sirohydrochlorin [sirohydrochlorin(8−)]: CHEBI:58351; formula C42H38N4O16, charge -8; SMILES C[C@@]1(CC(=O)[O-])c2cc3[nH]c(cc4nc(cc5[nH]c(cc(n2)[C@H]1CCC(=O)[O-])[C@@](C)(CC(=O)[O-])[C@@H]5CCC(=O)[O-])C(CC(=O)[O-])=C4CCC(=O)[O-])c(CCC(=O)[O-])c3CC(=O)[O-]
- NADH [NADH(2−)]: CHEBI:57945; formula C21H27N7O14P2, charge -2; SMILES NC(=O)C1=CN([C@@H]2O[C@H](COP(=O)([O-])OP(=O)([O-])OC[C@H]3O[C@@H](n4cnc5c(N)ncnc54)[C@H](O)[C@@H]3O)[C@@H](O)[C@H]2O)C=CC1
- 2 x H(+) [hydron]: CHEBI:15378; formula H, charge 1; SMILES [H+]
Reaction SMILES (left to right): C[C@@]1(CC(=O)[O-])/C2=C/C3=C(CC(=O)[O-])C(CCC(=O)[O-])=C(CC4=C(CCC(=O)[O-])C(CC(=O)[O-])=C(/C=C5\[NH2+]/C(=C\C(=N2)[C@H]1CCC(=O)[O-])[C@@](C)(CC(=O)[O-])[C@@H]5CCC(=O)[O-])N4)N3.NC(=O)C1=CC=C[N+]([C@@H]2O[C@H](COP(=O)([O-])OP(=O)([O-])OC[C@H]3O[C@@H](N4C=NC5=C4N=CN=C5N)[C@H](O)[C@@H]3O)[C@@H](O)[C@H]2O)=C1>>C[C@@]1(CC(=O)[O-])/C2=C/C3=C(CC(=O)[O-])C(CCC(=O)[O-])=C(/C=C4\N=C(/C=C5\N/C(=C\C(=N2)[C@H]1CCC(=O)[O-])[C@@](C)(CC(=O)[O-])[C@@H]5CCC(=O)[O-])C(CC(=O)[O-])=C4CCC(=O)[O-])N3.NC(=O)C1=CN([C@@H]2O[C@H](COP(=O)([O-])OP(=O)([O-])OC[C@H]3O[C@@H](N4C=NC5=C4N=CN=C5N)[C@H](O)[C@@H]3O)[C@@H](O)[C@H]2O)C=CC1.[H+].[H+]
Status: approved, chemically balanced.

Enzymes curated in Swiss-Prot (148 proteins, 135 organisms):
- Escherichia coli (strain K12): cysG (P0AEA8; experimental; PMID:8243665, PMID:9461500)
- Methanosarcina barkeri (strain Fusaro / DSM 804): Mbar_A1461 (Q46CH4; experimental; PMID:21197080)
- Priestia megaterium (Bacillus megaterium): sirC (P61818; experimental; PMID:12408752, PMID:18588505)
- Saccharomyces cerevisiae (strain ATCC 204508 / S288c) (Baker's yeast): MET8 (P15807; physiological direction left-to-right; experimental; PMID:11980703)
- Salmonella typhimurium (strain LT2 / SGSC1412 / ATCC 700720): cysG (P25924; experimental; PMID:14595395)
- Acinetobacter baylyi (strain ATCC 33305 / BD413 / ADP1): cysG (Q6F8G6; by sequence model)
- Actinobacillus pleuropneumoniae serotype 3 (strain JL03): cysG (B0BTC2; by sequence model)
- Actinobacillus pleuropneumoniae serotype 7 (strain AP76): cysG (B3GZA0; by sequence model)
- Actinobacillus succinogenes (strain ATCC 55618 / DSM 22257 / CCUG 43843 / 130Z): cysG (A6VPZ6; by sequence model)
- Aeromonas hydrophila subsp. hydrophila (strain ATCC 7966 / DSM 30187 / BCRC 13018 / CCUG 14551 / JCM 1027 / KCTC 2358 / NCIMB 9240 / NCTC 8049): cysG1 (A0KLD7; by sequence model); cysG2 (A0KP37; by sequence model); cysG3 (A0KQJ4; by sequence model)
- Aeromonas salmonicida (strain A449): cysG1 (A4SHL4; by sequence model); cysG2 (A4SRH0; by sequence model)
- Alcanivorax borkumensis (strain ATCC 700651 / DSM 11573 / NCIMB 13689 / SK2): cysG (Q0VQ05; by sequence model)
- Alkalilimnicola ehrlichii (strain ATCC BAA-1101 / DSM 17681 / MLHE-1): cysG (Q0A812; by sequence model)
- Azotobacter vinelandii (strain DJ / ATCC BAA-1303): cysG (C1DKY7; by sequence model)
- Bacillus subtilis (strain 168): sirC (O34813)
- Baumannia cicadellinicola subsp. Homalodisca coagulata: cysG (Q1LTP4; by sequence model)
- Blochmanniella floridana: cysG (Q7VQG9; by sequence model)
- Blochmanniella pennsylvanica (strain BPEN): cysG (Q493N1; by sequence model)
- Bordetella avium (strain 197N): cysG (Q2KWB0; by sequence model)
- Bordetella bronchiseptica (strain ATCC BAA-588 / NCTC 13252 / RB50) (Alcaligenes bronchisepticus): cysG (Q7WMM4; by sequence model)
- Bordetella parapertussis (strain 12822 / ATCC BAA-587 / NCTC 13253): cysG (Q7WB57; by sequence model)
- Bordetella pertussis (strain Tohama I / ATCC BAA-589 / NCTC 13251): cysG (Q7VZ77; by sequence model)
- Bordetella petrii (strain ATCC BAA-461 / DSM 12804 / CCUG 43448 / CIP 107267 / Se-1111R): cysG (A9HZV6; by sequence model)
- Buchnera aphidicola subsp. Acyrthosiphon pisum (strain APS) (Acyrthosiphon pisum symbiotic bacterium): cysG (P57500; by sequence model)
- Chromobacterium violaceum (strain ATCC 12472 / DSM 30191 / JCM 1249 / CCUG 213 / NBRC 12614 / NCIMB 9131 / NCTC 9757 / MK): cysG (Q7NZV7; by sequence model)
- Citrobacter koseri (strain ATCC BAA-895 / CDC 4225-83 / SGSC4696): cysG (A8AQS4; by sequence model)
- Cronobacter sakazakii (strain ATCC BAA-894) (Enterobacter sakazakii): cysG1 (A7MJ67; by sequence model); cysG2 (A7MKK9; by sequence model)
- Ectopseudomonas mendocina (strain ymp) (Pseudomonas mendocina): cysG (A4XUX3; by sequence model)
- Edwardsiella ictaluri (strain 93-146): cysG (C5BGP8; by sequence model)
- Enterobacter sp. (strain 638): cysG (A4WFH1; by sequence model)
- Escherichia coli (strain 55989 / EAEC): cysG (B7L4P2; by sequence model)
- Escherichia coli (strain ATCC 8739 / DSM 1576 / NBRC 3972 / NCIMB 8545 / WDCM 00012 / Crooks): cysG (B1IP96; by sequence model)
- Escherichia coli (strain K12 / DH10B): cysG (B1X716; by sequence model)
- Escherichia coli (strain K12 / MC4100 / BW2952): cysG (C4ZUM4; by sequence model)
- Escherichia coli (strain SE11): cysG (B6I2S7; by sequence model)
- Escherichia coli (strain SMS-3-5 / SECEC): cysG (B1LHG9; by sequence model)
- Escherichia coli (strain UTI89 / UPEC): cysG (Q1R5R3; by sequence model)
- Escherichia coli O127:H6 (strain E2348/69 / EPEC): cysG (B7UK79; by sequence model)
- Escherichia coli O139:H28 (strain E24377A / ETEC): cysG (A7ZSP4; by sequence model)
- Escherichia coli O157:H7: cysG (P0AEA9; by sequence model)
- Escherichia coli O157:H7 (strain EC4115 / EHEC): cysG (B5YTS6; by sequence model)
- Escherichia coli O17:K52:H18 (strain UMN026 / ExPEC): cysG (B7NDX8; by sequence model)
- Escherichia coli O1:K1 / APEC: cysG (A1AGQ2; by sequence model)
- Escherichia coli O45:K1 (strain S88 / ExPEC): cysG (B7MCY5; by sequence model)
- Escherichia coli O6:H1 (strain CFT073 / ATCC 700928 / UPEC): cysG (Q8FCW8; by sequence model)
- Escherichia coli O6:K15:H31 (strain 536 / UPEC): cysG (Q0TC92; by sequence model)
- Escherichia coli O7:K1 (strain IAI39 / ExPEC): cysG (B7NMD7; by sequence model)
- Escherichia coli O8 (strain IAI1): cysG (B7M1S1; by sequence model)
- Escherichia coli O81 (strain ED1a): cysG (B7N1F1; by sequence model)
- Escherichia coli O9:H4 (strain HS): cysG (A8A5H5; by sequence model)
- Escherichia fergusonii (strain ATCC 35469 / DSM 13698 / CCUG 18766 / IAM 14443 / JCM 21226 / LMG 7866 / NBRC 102419 / NCTC 12128 / CDC 0568-73): cysG (B7LS75; by sequence model)
- Gluconacetobacter diazotrophicus (strain ATCC 49037 / DSM 5601 / CCUG 37298 / CIP 103539 / LMG 7603 / PAl5): cysG (A9H259; by sequence model)
- Gluconobacter oxydans (strain 621H) (Gluconobacter suboxydans): cysG (Q5FP95; by sequence model)
- Hahella chejuensis (strain KCTC 2396): cysG (Q2SJB7; by sequence model)
- Halorhodospira halophila (strain DSM 244 / SL1) (Ectothiorhodospira halophila (strain DSM 244 / SL1)): cysG1 (A1WWP8; by sequence model); cysG2 (A1WYD5; by sequence model)
- Hydrogenovibrio crunogenus (strain DSM 25203 / XCL-2) (Thiomicrospira crunogena): cysG (Q31GG8; by sequence model)
- Klebsiella pneumoniae subsp. pneumoniae (strain ATCC 700721 / MGH 78578): cysG1 (A6TD45; by sequence model); cysG2 (A6TF07; by sequence model)
- Mannheimia succiniciproducens (strain KCTC 0769BP / MBEL55E): cysG (Q65T49; by sequence model)
- Methanocaldococcus jannaschii (strain ATCC 43067 / DSM 2661 / JAL-1 / JCM 10045 / NBRC 100440) (Methanococcus jannaschii): MJ0140 (Q57605)
- Methylobacillus flagellatus (strain ATCC 51484 / DSM 6875 / VKM B-1610 / KT): cysG (Q1H3L5; by sequence model)
- Methylococcus capsulatus (strain ATCC 33009 / NCIMB 11132 / Bath): cysG (Q606C9; by sequence model)
- Neisseria meningitidis serogroup A / serotype 4A (strain DSM 15465 / Z2491): cysG (P57001; by sequence model)
- Neisseria meningitidis serogroup B (strain ATCC BAA-335 / MC58): cysG (P95370; by sequence model)
- Neisseria meningitidis serogroup C (strain 053442): cysG (A9LZ77; by sequence model)
- Neisseria meningitidis serogroup C / serotype 2a (strain ATCC 700532 / DSM 15464 / FAM18): cysG (A1KU10; by sequence model)
- Nitrosococcus oceani (strain ATCC 19707 / BCRC 17464 / JCM 30415 / NCIMB 11848 / C-107): cysG (Q3JCS0; by sequence model)
- Nitrosomonas europaea (strain ATCC 19718 / CIP 103999 / KCTC 2705 / NBRC 14298): cysG (Q820Q4; by sequence model)
- Nitrosomonas eutropha (strain DSM 101675 / C91 / Nm57): cysG (Q0AHC1; by sequence model)
- Nitrosospira multiformis (strain ATCC 25196 / NCIMB 11849 / C 71): cysG (Q2Y6L7; by sequence model)
- Pectobacterium atrosepticum (strain SCRI 1043 / ATCC BAA-672) (Erwinia carotovora subsp. atroseptica): cysG2 (Q6CZS0; by sequence model); cysG1 (Q6D1A4; by sequence model)
- Photobacterium profundum (strain SS9): cysG (Q6LM67; by sequence model)
- Photorhabdus laumondii subsp. laumondii (strain DSM 15139 / CIP 105565 / TT01) (Photorhabdus luminescens subsp. laumondii): cysG (Q7N8L2; by sequence model)
- Pseudoalteromonas atlantica (strain T6c / ATCC BAA-1087): cysG (Q15YU1; by sequence model)
- Pseudoalteromonas translucida (strain TAC 125): cysG (Q3ILQ9; by sequence model)
- Pseudomonas aeruginosa (strain ATCC 15692 / DSM 22644 / CIP 104116 / JCM 14847 / LMG 12228 / 1C / PRS 101 / PAO1): cysG (Q9I0M7; by sequence model)
- Pseudomonas aeruginosa (strain LESB58): cysG (B7UW11; by sequence model)
- Pseudomonas aeruginosa (strain UCBPP-PA14): cysG (Q02NA3; by sequence model)
- Pseudomonas entomophila (strain DSM 28517 / CCUG 61470 / CECT 7985 / L48): cysG (Q1IBC9; by sequence model)
- Pseudomonas fluorescens (strain ATCC BAA-477 / NRRL B-23932 / Pf-5): cysG (Q4K9V8; by sequence model)
- Pseudomonas fluorescens (strain Pf0-1): cysG (Q3KA85; by sequence model)
- Pseudomonas fluorescens (strain SBW25): cysG (C3JY53; by sequence model)
- Pseudomonas paraeruginosa (strain DSM 24068 / PA7) (Pseudomonas aeruginosa (strain PA7)): cysG (A6V4H6; by sequence model)
- Pseudomonas putida (strain ATCC 47054 / DSM 6125 / CFBP 8728 / NCIMB 11950 / KT2440): cysG (Q88FT3; by sequence model)
- Pseudomonas putida (strain ATCC 700007 / DSM 6899 / JCM 31910 / BCRC 17059 / LMG 24140 / F1): cysG (A5W1H7; by sequence model)
- Pseudomonas putida (strain W619): cysG (B1JBD9; by sequence model)
- Pseudomonas savastanoi pv. phaseolicola (strain 1448A / Race 6) (Pseudomonas syringae pv. phaseolicola (strain 1448A / Race 6)): cysG (Q48H75; by sequence model)
- Pseudomonas syringae pv. syringae (strain B728a): cysG (Q4ZRL6; by sequence model)
- Pseudomonas syringae pv. tomato (strain ATCC BAA-871 / DC3000): cysG (Q87ZT0; by sequence model)
- Psychrobacter arcticus (strain DSM 17307 / VKM B-2377 / 273-4): cysG (Q4FSU1; by sequence model)
- Psychrobacter cryohalolentis (strain ATCC BAA-1226 / DSM 17306 / VKM B-2378 / K5): cysG (Q1QAX7; by sequence model)
- Psychrobacter sp. (strain PRwf-1): cysG (A5WEG6; by sequence model)
- Psychromonas ingrahamii (strain DSM 17664 / CCUG 51855 / 37): cysG (A1SRP9; by sequence model)
- Ruminiclostridium josui (Clostridium josui): hemA (Q59292)
- Ruthia magnifica subsp. Calyptogena magnifica: cysG (A1AVU5; by sequence model)
- Saccharophagus degradans (strain 2-40 / ATCC 43961 / DSM 17024): cysG (Q21K21; by sequence model)
- Salmonella agona (strain SL483): cysG (B5F8J0; by sequence model)
- Salmonella arizonae (strain ATCC BAA-731 / CDC346-86 / RSK2980): cysG (A9MME5; by sequence model)
- Salmonella choleraesuis (strain SC-B67): cysG (Q57IZ5; by sequence model)
- Salmonella dublin (strain CT_02021853): cysG (B5FJQ1; by sequence model)
- Salmonella enteritidis PT4 (strain P125109): cysG (B5R2C7; by sequence model)
- Salmonella gallinarum (strain 287/91 / NCTC 13346): cysG (B5R7N6; by sequence model)
- Salmonella heidelberg (strain SL476): cysG (B4TKQ4; by sequence model)
- Salmonella newport (strain SL254): cysG (B4SVI1; by sequence model)
- Salmonella paratyphi A (strain AKU_12601): cysG (B5BH22; by sequence model)
- Salmonella paratyphi A (strain ATCC 9150 / SARB42): cysG (Q5PLV8; by sequence model)
- Salmonella paratyphi B (strain ATCC BAA-1250 / SPB7): cysG (A9MT45; by sequence model)
- Salmonella paratyphi C (strain RKS4594): cysG (C0Q0F3; by sequence model)
- Salmonella schwarzengrund (strain CVM19633): cysG (B4TY38; by sequence model)
- Salmonella typhi: cysG (Q8Z201; by sequence model)
- Schizosaccharomyces pombe (strain 972 / ATCC 24843) (Fission yeast): met8 (O14172)
- Serratia proteamaculans (strain 568): cysG1 (A8G9Y3; by sequence model); cysG2 (A8GKQ1; by sequence model)
- Shigella boydii serotype 18 (strain CDC 3083-94 / BS512): cysG (B2U3H4; by sequence model)
- Shigella boydii serotype 4 (strain Sb227): cysG (Q31VS0; by sequence model)
- Shigella dysenteriae serotype 1 (strain Sd197): cysG (Q32AZ8; by sequence model)
- Shigella flexneri: cysG (Q83JB3; by sequence model)
- Shigella flexneri serotype 5b (strain 8401): cysG (Q0SZU8; by sequence model)
- Shigella sonnei (strain Ss046): cysG (Q3YWQ3; by sequence model)
- Sodalis glossinidius (strain morsitans): cysG (Q2NVN0; by sequence model)
- Stutzerimonas stutzeri (strain A1501) (Pseudomonas stutzeri): cysG (A4VLU6; by sequence model)
- Thioalkalivibrio sulfidiphilus (strain HL-EbGR7): cysG (B8GUD3; by sequence model)
- Thiobacillus denitrificans (strain ATCC 25259 / T1): cysG (Q3SG32; by sequence model)
- Tolumonas auensis (strain DSM 9187 / NBRC 110442 / TA 4): cysG (C4LAG5; by sequence model)
- Vesicomyosocius okutanii subsp. Calyptogena okutanii (strain HA): cysG (A5CXE4; by sequence model)
- Xylella fastidiosa (strain 9a5c): cysG (Q9PF46; by sequence model)
- Xylella fastidiosa (strain M12): cysG (B0U4X0; by sequence model)
- Xylella fastidiosa (strain M23): cysG (B2I985; by sequence model)
- Xylella fastidiosa (strain Temecula1 / ATCC 700964): cysG (Q87AI5; by sequence model)
- Yersinia enterocolitica serotype O:8 / biotype 1B (strain NCTC 13174 / 8081): cysG1 (A1JJS8; by sequence model); cysG2 (A1JSB7; by sequence model)
- Yersinia pestis: cysG (Q74Y23; by sequence model)
- Yersinia pestis (strain Pestoides F): cysG1 (A4TGU8; by sequence model); cysG2 (A4TPZ1; by sequence model)
- Yersinia pestis bv. Antiqua (strain Antiqua): cysG (Q1C2P9; by sequence model)
- Yersinia pestis bv. Antiqua (strain Nepal516): cysG2 (Q1CCP6; by sequence model); cysG1 (Q1CLS2; by sequence model)
- Yersinia pseudotuberculosis serotype I (strain IP32953): cysG2 (Q664M6; by sequence model); cysG1 (Q66EC9; by sequence model)
- Yersinia pseudotuberculosis serotype O:1b (strain IP 31758): cysG1 (A7FLY4; by sequence model); cysG2 (A7FNS9; by sequence model)
- Zymomonas mobilis subsp. mobilis (strain ATCC 31821 / ZM4 / CP4): cysG (Q5NRM4; by sequence model)

Literature: PMID:12195810, PMID:11980703

Enzyme classification: EC 1.3.1.76, precorrin-2 dehydrogenase
Gene Ontology function: GO:0043115 precorrin-2 dehydrogenase activity
Cross-references: EcoCyc DIMETHUROPORDEHYDROG-RXN; MetaCyc DIMETHUROPORDEHYDROG-RXN; KEGG R03947
Rhea entry RHEA:15613.
